Reactions of a pathway with the enzymes measured for them
1. UDP-N-acetyl-D-glucosamine <-> Mucopolysaccharide

Pathway: Glycosaminoglycan biosynthesis - heparan sulfate (SABIO-RK).